Organism: Salmonella paratyphi A (strain AKU_12601)

Sub-pathway: D-glyceraldehyde 3-phosphate and acetaldehyde from 2-deoxy-alpha-D-ribose 1-phosphate
Step 1 of 2: Phosphopentomutase, gene deoB (SSPA4068), UniProt B5BAJ9, EC 5.4.2.7
  2-deoxy-alpha-D-ribose 1-phosphate = 2-deoxy-D-ribose 5-phosphate [RHEA:27658]
  alpha-D-ribose 1-phosphate = D-ribose 5-phosphate [RHEA:18793]
  Cofactors: Mn(2+)
  Location: Cytoplasm
  Function: Isomerase that catalyzes the conversion of deoxy-ribose 1-phosphate (dRib-1-P) and ribose 1-phosphate (Rib-1-P) to deoxy-ribose 5-phosphate (dRib-5-P) and ribose 5-phosphate (Rib-5-P), respectively.
  Evidence for the pathway: by sequence model

Pathway: 2-deoxy-D-ribose 1-phosphate degradation (carbohydrate degradation) in Salmonella paratyphi A (strain AKU_12601).
